Regulon: TrpR regulon
Organism: Francisella tularensis subsp. tularensis SCHU S4
Source: RegPrecise 3
Regulator type: Transcription factor
Regulation mode: repressor
Size: 2 genes in 1 operons
Method: comparative genomics reconstruction; positions are relative to the first gene's start codon
Biological process: Tryptophan biosynthesis
Effector: Tryptophan
Regulator family: TrpR
Regulator locus tag: FTT_1803c
Regulog: TrpR - Francisellaceae

Regulated operons:
- trpR-trpE. Site: TGTAATGGTATAACATTACA at -46 (score 7.2). Genes: trpR (FTT_1803c): trp operon repressor; trpE (FTT_1802c): Anthranilate synthase, aminase component (EC 4.1.3.27).
